Complex: Endosomal targeting complex (VIPAS39-VPS33B)
Species: Homo sapiens
Database: CORUM
Synonyms: VPS33B-VIPAS39 complex
Functions: endosomal vesicle fusion; vesicle tethering
Disease: Autosomal recessive mutations in VPS33B or VIPAS39 cause arthrogryposis-renal dysfunction-cholestasis (ARC) syndrome.
Cell line: MelJuSo cell
Purification: anti bait coimmunoprecipitation
Reference: PMID 26463206

Subunits (2):
- VIPAS39 (VPS33B interacting protein, apical-basolateral polarity regulator, spe-39 homolog): Spermatogenesis-defective protein 39 homolog
- VPS33B (VPS33B late endosome and lysosome associated): Vacuolar protein sorting-associated protein 33B
